The macromolecular synthesis (MMS) operon contains three essential genes (rpsU, dnaG, rpoD) whose products ribosomal protein S21 (rpsU), DNA primase (dnaG), and the 70-kDal sigma subunit of RNA are necessary for the initiation of protein, DNA, and RNA synthesis respectively." (PMID: 8316085 Versalovic et al)
Originally observed in Escherichia coli and Salmonella typhimurium (PMID: 3005129 Erickson, et al) it is present in a variety of organisms.

This SS was started by Ross Overbeek.

Mol Microbiol. 1993 Apr;8(2):343-55.Links
Conservation and evolution of the rpsU-dnaG-rpoD macromolecular
synthesis operon in bacteria.

Versalovic J, Koeuth T, Britton R, Geszvain K, Lupski JR.

The macromolecular synthesis (MMS) operon contains three essential
genes (rpsU, dnaG, rpoD) whose products (S21, primase, sigma-70)
are necessary for the initiation of protein, DNA, and RNA
synthesis respectively. PCR amplifications with primers
complementary to conserved regions within these three genes, and
subsequent DNA sequencing of rpsU-dnaG PCR products, demonstrate
that the three genes appear to be contiguous in 11 different
Gram-negative species. Within the Gram-negative enteric bacterial
lineage, the S21 amino acid sequence is absolutely conserved in 10
species examined. The putative nuteq antiterminator sequence in
rpsU consists of two motifs, boxA and boxB, conserved in primary
sequence and secondary structure. The terminator sequence, T1,
located between rpsU and dnaG is conserved at 31 positions in nine
enterobacterial species, suggesting the importance of primary
sequence in addition to secondary structure for transcription
termination. The intergenic region between rpsU and dnaG varies in
size owing to the presence or absence of the Enterobacterial
Repetitive Intergenic Consensus (ERIC) DNA element. The rpoD gene
contains rearrangements involving a divergent sequence, although
two carboxy-terminal regions which encode functional domains are
conserved in primary sequence and spacing. Our data suggest that
primary sequence divergence and DNA rearrangements in both coding
and non-coding sequences account for the interspecies variation in
operon structure. However, MMS operon gene organization and
cis-acting regulatory sequences appear to be conserved in diverse
bacteria.

PMID: 8316085

These are the curators' notes on the SEED subsystem Macromolecular synthesis operon.